Reaction: I3CA (MNXM18619) [side 1] = I3CA (MNXM18619) [side 2]
Mass and charge balanced. Transport between compartments.
Compounds:
- I3CA (MNXM18619; seedM:cpd16242)

The same reaction in each source database:
- ModelSEED: I3CA [inside] = I3CA [outside]

Names: rll_546

Source identifiers: ModelSEED rxn11331
MetaNetX MNXR136621
